MAP3K3: pathway-derived functional interactions
Reactome functional interaction network. Organism: Homo sapiens.

- MAP3K3 acts on [activation] CHUK, ERC1, IKBKB, IKBKG, MAP2K4, MAP2K7, MAPK11, MAPK14.
- MAP3K3 acts on [catalysis] MAPK8, MAPK9.
- MAP3K3 is acted on by [activation] GCK, MAP4K4.
- MAP3K3 is acted on by [catalysis, same complex, shared input] RAC1.
- MAP3K3 is functionally linked, without direction, to [same complex, shared input] IRAK1, MAP2K3, MAP3K7, RIPK1, TAB1, TAB2, TNF, TNFRSF1A, TRADD, TRAF2, TRAF6.
- MAP3K3 is functionally linked, without direction, to [same complex] CCM2, SQSTM1.
- MAP3K3 is inhibited by (-) [inhibition] IL1B.